Ligand: Ro19-4603
Type: synthetic organic

Targets:
- GABAA receptor α1 subunit [GABRA1] (allosteric modulator, inverse agonist, non-selective; human)
- GABAA receptor α2 subunit [GABRA2] (allosteric modulator, inverse agonist, non-selective; human)
- GABAA receptor α3 subunit [GABRA3] (allosteric modulator, inverse agonist, selective; human; higher affinity, partially selective)
- GABAA receptor α5 subunit [GABRA5] (allosteric modulator, inverse agonist, non-selective; human)